Regulon: LexA regulon
Species: Bordetella bronchiseptica RB50
Database: RegPrecise 3
Biological process: SOS response
Effector: DNA damage
Regulator family: LexA
Regulator locus tag: BB2271
Regulog: LexA - Alcaligenaceae
Regulator type: Transcription factor
Regulation mode: repressor
Size: 11 genes in 6 operons
Method: comparative genomics reconstruction; positions are relative to the first gene's start codon

Regulated operons:
Operon uvrA-pabB-pabC
  Site: TACTGTTTATTTATACAGCA at -150 (score 6.1)
  uvrA (BB4032): Excinuclease ABC subunit A
  pabB (BB4033): Para-aminobenzoate synthase, aminase component (EC 2.6.1.85)
  pabC (BB4034): Aminodeoxychorismate lyase (EC 4.1.3.38)
Operon uvrD
  Site: TTCTGTATAAATATACAGTA at -41 (score 6.3)
  uvrD (BB1810): ATP-dependent DNA helicase II
Operon lexA
  Site: CGCTGTATATCCATACAGTC at 38 (score 5.2)
  lexA (BB2271): SOS-response repressor and protease LexA (EC 3.4.21.88)
Operon imuA-imuB-dnaE2
  Site: TACTGTATATTTATACAGTG at -35 (score 6.3)
  imuA (BB3086): Predicted RecA/RadA recombinase
  imuB (BB3087): DNA polymerase-like protein PA0670
  dnaE2 (BB3088): DNA polymerase III alpha subunit (EC 2.7.7.7)
Operon recA-recX
  Site: CACTGGATTTTTATCCAGTA at -135 (score 5.7)
  recA (BB2076): Recombinase A
  recX (BB2077): Regulatory protein RecX
Operon PF4055
  Site: TACTGCGTTTTTGTACAGTA at -25 (score 5.3)
  PF4055 (BB3446): DNA repair photolyase
